EC 2.3.1.31, homoserine O-acetyltransferase (SABIO-RK enzyme)
Other names: acetyl-CoA:L-homoserine O-acetyltransferase; homoserine acetyltransferase; homoserine transacetylase; homoserine-O-transacetylase; L-homoserine O-acetyltransferase
Class: Transferases > Acyltransferases > Acyltransferases

Reactions measured:
- Acetyl-CoA + L-Homoserine <-> Coenzyme A + O-Acetyl-L-homoserine
- H2O + Acetyl-CoA <-> Coenzyme A + Acetate